# CylK protein
KEGG ortholog K11056
Symbol: cylK

Functional classification
- KEGG Orthology (KO) > Not Included in Pathway or Brite > Unclassified: metabolism > Secondary metabolism

References
- Forquin MP et al. The putative glycosyltransferase-encoding gene cylJ and the group B Streptococcus (GBS)-specific gene cylK modulate hemolysin production and virulence of GBS. Infect Immun 75:2063-6 (2007) doi:10.1128/IAI.01565-06
- Pritzlaff CA et al. Genetic basis for the beta-haemolytic/cytolytic activity of group B Streptococcus. Mol Microbiol 39:236-47 (2001) doi:10.1046/j.1365-2958.2001.02211.x
